THOP1
Type: protein
Organism: Homo sapiens
Identifier: P52888
Protein name: Thimet oligopeptidase

Curated causal relations that act on it:
1. PRKACA (cAMP-dependent protein kinase catalytic subunit alpha) up-regulates the activity of THOP1 by phosphorylation at Ser643 (KVGMDYRsCILRPGG).
  Evidence (PMID 10969067; in vitro): PKA phosphorylation is suggested to play a regulatory role in EP24.15 enzyme activity. Mutation analysis of each putative PKA site, in vitro phosphorylation, and phosphopeptide mapping indicated serine 644 as the phosphorylation site. The most dramatic change upon PKA phosphorylation was a substrate-specific, 7-fold increase in both K(m) and k(cat) for GnRH.